Curated chemical-gene interactions, Comparative Toxicogenomics Database (part 7 of 20)
Organism: Homo sapiens

- the compound promotes the reaction [RORA protein binds to GABARAPL3 gene] (PMID 28238834)
- the compound promotes the reaction [RORA protein binds to GABBR2 gene] (PMID 28238834)
- the compound promotes the reaction [RORA protein binds to GABPB2 gene] (PMID 28238834)
- the compound promotes the reaction [RORA protein binds to GABRA1 gene] (PMID 28238834)
- the compound promotes the reaction [RORA protein binds to GABRA2 gene] (PMID 28238834)
- the compound promotes the reaction [RORA protein binds to GABRA3 gene] (PMID 28238834)
- the compound promotes the reaction [RORA protein binds to GABRG1 gene] (PMID 28238834)
- the compound promotes the reaction [RORA protein binds to GABRG2 gene] (PMID 28238834)
- the compound promotes the reaction [RORA protein binds to GABRP gene] (PMID 28238834)
- the compound promotes the reaction [RORA protein binds to GABRR1 gene] (PMID 28238834)
- the compound promotes the reaction [RORA protein binds to GADD45G gene] (PMID 28238834)
- the compound promotes the reaction [RORA protein binds to GADL1 gene] (PMID 28238834)
- the compound promotes the reaction [RORA protein binds to GAK gene] (PMID 28238834)
- the compound promotes the reaction [RORA protein binds to GAL3ST2 gene] (PMID 28238834)
- the compound promotes the reaction [RORA protein binds to GAL3ST4 gene] (PMID 28238834)
- the compound promotes the reaction [RORA protein binds to GALM gene] (PMID 28238834)
- the compound promotes the reaction [RORA protein binds to GALNS gene] (PMID 28238834)
- the compound promotes the reaction [RORA protein binds to GALNT10 gene] (PMID 28238834)
- the compound promotes the reaction [RORA protein binds to GALNT12 gene] (PMID 28238834)
- the compound promotes the reaction [RORA protein binds to GALNT14 gene] (PMID 28238834)
- the compound promotes the reaction [RORA protein binds to GALNT15 gene] (PMID 28238834)
- the compound promotes the reaction [RORA protein binds to GALNT16 gene] (PMID 28238834)
- the compound promotes the reaction [RORA protein binds to GALNT3 gene] (PMID 28238834)
- the compound promotes the reaction [RORA protein binds to GALNT5 gene] (PMID 28238834)
- the compound promotes the reaction [RORA protein binds to GALNT6 gene] (PMID 28238834)
- the compound promotes the reaction [RORA protein binds to GALR1 gene] (PMID 28238834)
- the compound promotes the reaction [RORA protein binds to GAP43 gene] (PMID 28238834)
- the compound promotes the reaction [RORA protein binds to GAREM1 gene] (PMID 28238834)
- the compound promotes the reaction [RORA protein binds to GARIN3 gene] (PMID 28238834)
- the compound promotes the reaction [RORA protein binds to GARIN6 gene] (PMID 28238834)
- the compound promotes the reaction [RORA protein binds to GARS1 gene] (PMID 28238834)
- the compound promotes the reaction [RORA protein binds to GAS1 gene] (PMID 28238834)
- the compound promotes the reaction [RORA protein binds to GAS2 gene] (PMID 28238834)
- the compound promotes the reaction [RORA protein binds to GAS6 gene] (PMID 28238834)
- the compound promotes the reaction [RORA protein binds to GAST gene] (PMID 28238834)
- the compound promotes the reaction [RORA protein binds to GATA1 gene] (PMID 28238834)
- the compound promotes the reaction [RORA protein binds to GATA2 gene] (PMID 28238834)
- the compound promotes the reaction [RORA protein binds to GATA5 gene] (PMID 28238834)
- the compound promotes the reaction [RORA protein binds to GATA6 gene] (PMID 28238834)
- the compound promotes the reaction [RORA protein binds to GATAD2A gene] (PMID 28238834)
- the compound promotes the reaction [RORA protein binds to GATB gene] (PMID 28238834)
- the compound promotes the reaction [RORA protein binds to GATM gene] (PMID 28238834)
- the compound promotes the reaction [RORA protein binds to GATS gene] (PMID 28238834)
- the compound promotes the reaction [RORA protein binds to GBA2 gene] (PMID 28238834)
- the compound promotes the reaction [RORA protein binds to GBA3 gene] (PMID 28238834)
- the compound promotes the reaction [RORA protein binds to GBGT1 gene] (PMID 28238834)
- the compound promotes the reaction [RORA protein binds to GBP2 gene] (PMID 28238834)
- the compound promotes the reaction [RORA protein binds to GBP3 gene] (PMID 28238834)
- the compound promotes the reaction [RORA protein binds to GBP4 gene] (PMID 28238834)
- the compound promotes the reaction [RORA protein binds to GBP5 gene] (PMID 28238834)
- the compound promotes the reaction [RORA protein binds to GCA gene] (PMID 28238834)
- the compound promotes the reaction [RORA protein binds to GCC1 gene] (PMID 28238834)
- the compound promotes the reaction [RORA protein binds to GCG gene] (PMID 28238834)
- the compound promotes the reaction [RORA protein binds to GCHFR gene] (PMID 28238834)
- the compound promotes the reaction [RORA protein binds to GCM1 gene] (PMID 28238834)
- the compound promotes the reaction [RORA protein binds to GCNT2 gene] (PMID 28238834)
- the compound promotes the reaction [RORA protein binds to GCNT3 gene] (PMID 28238834)
- the compound promotes the reaction [RORA protein binds to GCNT4 gene] (PMID 28238834)
- the compound promotes the reaction [RORA protein binds to GCRG224 gene] (PMID 28238834)
- the compound promotes the reaction [RORA protein binds to GCS1 gene] (PMID 28238834)
- the compound promotes the reaction [RORA protein binds to GCSH gene] (PMID 28238834)
- the compound promotes the reaction [RORA protein binds to GDA gene] (PMID 28238834)
- the compound promotes the reaction [RORA protein binds to GDAP1 gene] (PMID 28238834)
- the compound promotes the reaction [RORA protein binds to GDAP1L1 gene] (PMID 28238834)
- the compound promotes the reaction [RORA protein binds to GDAP2 gene] (PMID 28238834)
- the compound promotes the reaction [RORA protein binds to GDF10 gene] (PMID 28238834)
- the compound promotes the reaction [RORA protein binds to GDF3 gene] (PMID 28238834)
- the compound promotes the reaction [RORA protein binds to GDF5 gene] (PMID 28238834)
- the compound promotes the reaction [RORA protein binds to GDF6 gene] (PMID 28238834)
- the compound promotes the reaction [RORA protein binds to GDF7 gene] (PMID 28238834)
- the compound promotes the reaction [RORA protein binds to GDF9 gene] (PMID 28238834)
- the compound promotes the reaction [RORA protein binds to GDI1 gene] (PMID 28238834)
- the compound promotes the reaction [RORA protein binds to GDNF gene] (PMID 28238834)
- the compound promotes the reaction [RORA protein binds to GDPD3 gene] (PMID 28238834)
- the compound promotes the reaction [RORA protein binds to GDPD4 gene] (PMID 28238834)
- the compound promotes the reaction [RORA protein binds to GDPD5 gene] (PMID 28238834)
- the compound promotes the reaction [RORA protein binds to GEM gene] (PMID 28238834)
- the compound promotes the reaction [RORA protein binds to GEMIN4 gene] (PMID 28238834)
- the compound promotes the reaction [RORA protein binds to GEMIN5 gene] (PMID 28238834)
- the compound promotes the reaction [RORA protein binds to GEMIN6 gene] (PMID 28238834)
- the compound promotes the reaction [RORA protein binds to GEMIN7 gene] (PMID 28238834)
- the compound promotes the reaction [RORA protein binds to GET3 gene] (PMID 28238834)
- the compound promotes the reaction [RORA protein binds to GFI1B gene] (PMID 28238834)
- the compound promotes the reaction [RORA protein binds to GFPT1 gene] (PMID 28238834)
- the compound promotes the reaction [RORA protein binds to GFPT2 gene] (PMID 28238834)
- the compound promotes the reaction [RORA protein binds to GFRA2 gene] (PMID 28238834)
- the compound promotes the reaction [RORA protein binds to GFRAL gene] (PMID 28238834)
- the compound promotes the reaction [RORA protein binds to GGA3 gene] (PMID 28238834)
- the compound promotes the reaction [RORA protein binds to GGPS1 gene] (PMID 28238834)
- the compound promotes the reaction [RORA protein binds to GGT1 gene] (PMID 28238834)
- the compound promotes the reaction [RORA protein binds to GGT2 gene] (PMID 28238834)
- the compound promotes the reaction [RORA protein binds to GGT6 gene] (PMID 28238834)
- the compound promotes the reaction [RORA protein binds to GGT7 gene] (PMID 28238834)
- the compound promotes the reaction [RORA protein binds to GH2 gene] (PMID 28238834)
- the compound promotes the reaction [RORA protein binds to GHITM gene] (PMID 28238834)
- the compound promotes the reaction [RORA protein binds to GHR gene] (PMID 28238834)
- the compound promotes the reaction [RORA protein binds to GHRHR gene] (PMID 28238834)
- the compound promotes the reaction [RORA protein binds to GHSR gene] (PMID 28238834)
- the compound promotes the reaction [RORA protein binds to GIMAP2 gene] (PMID 28238834)
- the compound promotes the reaction [RORA protein binds to GIMAP4 gene] (PMID 28238834)
- the compound promotes the reaction [RORA protein binds to GIMAP5 gene] (PMID 28238834)
- the compound promotes the reaction [RORA protein binds to GIMAP7 gene] (PMID 28238834)
- the compound promotes the reaction [RORA protein binds to GIPC2 gene] (PMID 28238834)
- the compound promotes the reaction [RORA protein binds to GIT2 gene] (PMID 28238834)
- the compound promotes the reaction [RORA protein binds to GJA10 gene] (PMID 28238834)
- the compound promotes the reaction [RORA protein binds to GJA5 gene] (PMID 28238834)
- the compound promotes the reaction [RORA protein binds to GJA7 gene] (PMID 28238834)
- the compound promotes the reaction [RORA protein binds to GJA8 gene] (PMID 28238834)
- the compound promotes the reaction [RORA protein binds to GJB1 gene] (PMID 28238834)
- the compound promotes the reaction [RORA protein binds to GJB3 gene] (PMID 28238834)
- the compound promotes the reaction [RORA protein binds to GJC1 gene] (PMID 28238834)
- the compound promotes the reaction [RORA protein binds to GJD2 gene] (PMID 28238834)
- the compound promotes the reaction [RORA protein binds to GJD4 gene] (PMID 28238834)
- the compound promotes the reaction [RORA protein binds to GK2 gene] (PMID 28238834)
- the compound promotes the reaction [RORA protein binds to GLA gene] (PMID 28238834)
- the compound promotes the reaction [RORA protein binds to GLB1L gene] (PMID 28238834)
- the compound promotes the reaction [RORA protein binds to GLCCI1 gene] (PMID 28238834)
- the compound promotes the reaction [RORA protein binds to GLCE gene] (PMID 28238834)
- the compound promotes the reaction [RORA protein binds to GLDN gene] (PMID 28238834)
- the compound promotes the reaction [RORA protein binds to GLE1 gene] (PMID 28238834)
- the compound promotes the reaction [RORA protein binds to GLG1 gene] (PMID 28238834)
- the compound promotes the reaction [RORA protein binds to GLI1 gene] (PMID 28238834)
- the compound promotes the reaction [RORA protein binds to GLI2 gene] (PMID 28238834)
- the compound promotes the reaction [RORA protein binds to GLI3 gene] (PMID 28238834)
- the compound promotes the reaction [RORA protein binds to GLIPR1 gene] (PMID 28238834)
- the compound promotes the reaction [RORA protein binds to GLIS1 gene] (PMID 28238834)
- the compound promotes the reaction [RORA protein binds to GLO1 gene] (PMID 28238834)
- the compound promotes the reaction [RORA protein binds to GLP2R gene] (PMID 28238834)
- the compound promotes the reaction [RORA protein binds to GLRA1 gene] (PMID 28238834)
- the compound promotes the reaction [RORA protein binds to GLRX gene] (PMID 28238834)
- the compound promotes the reaction [RORA protein binds to GLRX3 gene] (PMID 28238834)
- the compound promotes the reaction [RORA protein binds to GLT8D2 gene] (PMID 28238834)
- the compound promotes the reaction [RORA protein binds to GLUD2 gene] (PMID 28238834)
- the compound promotes the reaction [RORA protein binds to GLUL gene] (PMID 28238834)
- the compound promotes the reaction [RORA protein binds to GLYAT gene] (PMID 28238834)
- the compound promotes the reaction [RORA protein binds to GLYATL1 gene] (PMID 28238834)
- the compound promotes the reaction [RORA protein binds to GLYCAM1 gene] (PMID 28238834)
- the compound promotes the reaction [RORA protein binds to GLYCTK gene] (PMID 28238834)
- the compound promotes the reaction [RORA protein binds to GMCL1 gene] (PMID 28238834)
- the compound promotes the reaction [RORA protein binds to GMDS gene] (PMID 28238834)
- the compound promotes the reaction [RORA protein binds to GMEB2 gene] (PMID 28238834)
- the compound promotes the reaction [RORA protein binds to GML gene] (PMID 28238834)
- the compound promotes the reaction [RORA protein binds to GMPPA gene] (PMID 28238834)
- the compound promotes the reaction [RORA protein binds to GMPS gene] (PMID 28238834)
- the compound promotes the reaction [RORA protein binds to GNA12 gene] (PMID 28238834)
- the compound promotes the reaction [RORA protein binds to GNA13 gene] (PMID 28238834)
- the compound promotes the reaction [RORA protein binds to GNA14 gene] (PMID 28238834)
- the compound promotes the reaction [RORA protein binds to GNAI2 gene] (PMID 28238834)
- the compound promotes the reaction [RORA protein binds to GNAO1 gene] (PMID 28238834)
- the compound promotes the reaction [RORA protein binds to GNAS gene] (PMID 28238834)
- the compound promotes the reaction [RORA protein binds to GNAT1 gene] (PMID 28238834)
- the compound promotes the reaction [RORA protein binds to GNAZ gene] (PMID 28238834)
- the compound promotes the reaction [RORA protein binds to GNB4 gene] (PMID 28238834)
- the compound promotes the reaction [RORA protein binds to GNG10 gene] (PMID 28238834)
- the compound promotes the reaction [RORA protein binds to GNG2 gene] (PMID 28238834)
- the compound promotes the reaction [RORA protein binds to GNG3 gene] (PMID 28238834)
- the compound promotes the reaction [RORA protein binds to GNGT1 gene] (PMID 28238834)
- the compound promotes the reaction [RORA protein binds to GNGT2 gene] (PMID 28238834)
- the compound promotes the reaction [RORA protein binds to GNL3 gene] (PMID 28238834)
- the compound promotes the reaction [RORA protein binds to GNL3L gene] (PMID 28238834)
- the compound promotes the reaction [RORA protein binds to GNPTAB gene] (PMID 28238834)
- the compound promotes the reaction [RORA protein binds to GNPTG gene] (PMID 28238834)
- the compound promotes the reaction [RORA protein binds to GNRHR gene] (PMID 28238834)
- the compound promotes the reaction [RORA protein binds to GOLGA2P5 gene] (PMID 28238834)
- the compound promotes the reaction [RORA protein binds to GOLGA5 gene] (PMID 28238834)
- the compound promotes the reaction [RORA protein binds to GOLGA8A gene] (PMID 28238834)
- the compound promotes the reaction [RORA protein binds to GOLGB1 gene] (PMID 28238834)
- the compound promotes the reaction [RORA protein binds to GOLPH3L gene] (PMID 28238834)
- the compound promotes the reaction [RORA protein binds to GOLT1B gene] (PMID 28238834)
- the compound promotes the reaction [RORA protein binds to GON4L gene] (PMID 28238834)
- the compound promotes the reaction [RORA protein binds to GORASP1 gene] (PMID 28238834)
- the compound promotes the reaction [RORA protein binds to GOSR2 gene] (PMID 28238834)
- the compound promotes the reaction [RORA protein binds to GOT1L1 gene] (PMID 28238834)
- the compound promotes the reaction [RORA protein binds to GP2 gene] (PMID 28238834)
- the compound promotes the reaction [RORA protein binds to GPAT4 gene] (PMID 28238834)
- the compound promotes the reaction [RORA protein binds to GPATCH1 gene] (PMID 28238834)
- the compound promotes the reaction [RORA protein binds to GPATCH11 gene] (PMID 28238834)
- the compound promotes the reaction [RORA protein binds to GPC2 gene] (PMID 28238834)
- the compound promotes the reaction [RORA protein binds to GPC5 gene] (PMID 28238834)
- the compound promotes the reaction [RORA protein binds to GPC6 gene] (PMID 28238834)
- the compound promotes the reaction [RORA protein binds to GPHA2 gene] (PMID 28238834)
- the compound promotes the reaction [RORA protein binds to GPHB5 gene] (PMID 28238834)
- the compound promotes the reaction [RORA protein binds to GPLD1 gene] (PMID 28238834)
- the compound promotes the reaction [RORA protein binds to GPM6A gene] (PMID 28238834)
- the compound promotes the reaction [RORA protein binds to GPM6B gene] (PMID 28238834)
- the compound promotes the reaction [RORA protein binds to GPN3 gene] (PMID 28238834)
- the compound promotes the reaction [RORA protein binds to GPR119 gene] (PMID 28238834)
- the compound promotes the reaction [RORA protein binds to GPR12 gene] (PMID 28238834)
- the compound promotes the reaction [RORA protein binds to GPR125 gene] (PMID 28238834)
- the compound promotes the reaction [RORA protein binds to GPR135 gene] (PMID 28238834)
- the compound promotes the reaction [RORA protein binds to GPR137B gene] (PMID 28238834)
- the compound promotes the reaction [RORA protein binds to GPR139 gene] (PMID 28238834)
- the compound promotes the reaction [RORA protein binds to GPR141 gene] (PMID 28238834)
- the compound promotes the reaction [RORA protein binds to GPR161 gene] (PMID 28238834)
- the compound promotes the reaction [RORA protein binds to GPR162 gene] (PMID 28238834)
- the compound promotes the reaction [RORA protein binds to GPR17 gene] (PMID 28238834)
- the compound promotes the reaction [RORA protein binds to GPR174 gene] (PMID 28238834)
- the compound promotes the reaction [RORA protein binds to GPR176 gene] (PMID 28238834)
- the compound promotes the reaction [RORA protein binds to GPR18 gene] (PMID 28238834)
- the compound promotes the reaction [RORA protein binds to GPR180 gene] (PMID 28238834)
- the compound promotes the reaction [RORA protein binds to GPR19 gene] (PMID 28238834)
- the compound promotes the reaction [RORA protein binds to GPR21 gene] (PMID 28238834)
- the compound promotes the reaction [RORA protein binds to GPR25 gene] (PMID 28238834)
- the compound promotes the reaction [RORA protein binds to GPR3 gene] (PMID 28238834)
- the compound promotes the reaction [RORA protein binds to GPR31 gene] (PMID 28238834)
- the compound promotes the reaction [RORA protein binds to GPR34 gene] (PMID 28238834)
- the compound promotes the reaction [RORA protein binds to GPR6 gene] (PMID 28238834)
- the compound promotes the reaction [RORA protein binds to GPR61 gene] (PMID 28238834)
- the compound promotes the reaction [RORA protein binds to GPR65 gene] (PMID 28238834)
- the compound promotes the reaction [RORA protein binds to GPR68 gene] (PMID 28238834)
- the compound promotes the reaction [RORA protein binds to GPR75 gene] (PMID 28238834)
- the compound promotes the reaction [RORA protein binds to GPR84 gene] (PMID 28238834)
- the compound promotes the reaction [RORA protein binds to GPR88 gene] (PMID 28238834)
- the compound promotes the reaction [RORA protein binds to GPR89A gene] (PMID 28238834)
- the compound promotes the reaction [RORA protein binds to GPRASP2 gene] (PMID 28238834)
- the compound promotes the reaction [RORA protein binds to GPRASP3 gene] (PMID 28238834)
- the compound promotes the reaction [RORA protein binds to GPT2 gene] (PMID 28238834)
- the compound promotes the reaction [RORA protein binds to GPX2 gene] (PMID 28238834)
- the compound promotes the reaction [RORA protein binds to GPX6 gene] (PMID 28238834)
- the compound promotes the reaction [RORA protein binds to GRAMD1B gene] (PMID 28238834)
- the compound promotes the reaction [RORA protein binds to GRAP2 gene] (PMID 28238834)
- the compound promotes the reaction [RORA protein binds to GRB10 gene] (PMID 28238834)
- the compound promotes the reaction [RORA protein binds to GRB14 gene] (PMID 28238834)
- the compound promotes the reaction [RORA protein binds to GREM1 gene] (PMID 28238834)
- the compound promotes the reaction [RORA protein binds to GREM2 gene] (PMID 28238834)
- the compound promotes the reaction [RORA protein binds to GRHL1 gene] (PMID 28238834)
- the compound promotes the reaction [RORA protein binds to GRHL3 gene] (PMID 28238834)
- the compound promotes the reaction [RORA protein binds to GRIA1 gene] (PMID 28238834)
- the compound promotes the reaction [RORA protein binds to GRIA2 gene] (PMID 28238834)
- the compound promotes the reaction [RORA protein binds to GRIA3 gene] (PMID 28238834)
- the compound promotes the reaction [RORA protein binds to GRID2 gene] (PMID 28238834)
- the compound promotes the reaction [RORA protein binds to GRIK1 gene] (PMID 28238834)
- the compound promotes the reaction [RORA protein binds to GRIK5 gene] (PMID 28238834)
- the compound promotes the reaction [RORA protein binds to GRIN2B gene] (PMID 28238834)
- the compound promotes the reaction [RORA protein binds to GRIN3A gene] (PMID 28238834)
- the compound promotes the reaction [RORA protein binds to GRIP1 gene] (PMID 28238834)
- the compound promotes the reaction [RORA protein binds to GRIP2 gene] (PMID 28238834)
- the compound promotes the reaction [RORA protein binds to GRK1 gene] (PMID 28238834)
- the compound promotes the reaction [RORA protein binds to GRK3 gene] (PMID 28238834)
- the compound promotes the reaction [RORA protein binds to GRK4 gene] (PMID 28238834)
- the compound promotes the reaction [RORA protein binds to GRK6 gene] (PMID 28238834)
- the compound promotes the reaction [RORA protein binds to GRM1 gene] (PMID 28238834)
- the compound promotes the reaction [RORA protein binds to GRM2 gene] (PMID 28238834)
- the compound promotes the reaction [RORA protein binds to GRM4 gene] (PMID 28238834)
- the compound promotes the reaction [RORA protein binds to GRP gene] (PMID 28238834)
- the compound promotes the reaction [RORA protein binds to GRPEL2 gene] (PMID 28238834)
- the compound promotes the reaction [RORA protein binds to GRTP1 gene] (PMID 28238834)
- the compound promotes the reaction [RORA protein binds to GSDMB gene] (PMID 28238834)
- the compound promotes the reaction [RORA protein binds to GSDMC gene] (PMID 28238834)
- the compound promotes the reaction [RORA protein binds to GSG1 gene] (PMID 28238834)
- the compound promotes the reaction [RORA protein binds to GSG1L gene] (PMID 28238834)
- the compound promotes the reaction [RORA protein binds to GSK3A gene] (PMID 28238834)
- the compound promotes the reaction [RORA protein binds to GSTA2 gene] (PMID 28238834)
- the compound promotes the reaction [RORA protein binds to GSTA3 gene] (PMID 28238834)
- the compound promotes the reaction [RORA protein binds to GSTA4 gene] (PMID 28238834)
- the compound promotes the reaction [RORA protein binds to GSTCD gene] (PMID 28238834)
- the compound promotes the reaction [RORA protein binds to GSTM2 gene] (PMID 28238834)
- the compound promotes the reaction [RORA protein binds to GSTM3 gene] (PMID 28238834)
- the compound promotes the reaction [RORA protein binds to GSX2 gene] (PMID 28238834)
- the compound promotes the reaction [RORA protein binds to GTF2A1 gene] (PMID 28238834)
- the compound promotes the reaction [RORA protein binds to GTF2E1 gene] (PMID 28238834)
- the compound promotes the reaction [RORA protein binds to GTF2F2 gene] (PMID 28238834)
- the compound promotes the reaction [RORA protein binds to GTF2H4 gene] (PMID 28238834)
- the compound promotes the reaction [RORA protein binds to GTF2H5 gene] (PMID 28238834)
- the compound promotes the reaction [RORA protein binds to GTF2IRD2 gene] (PMID 28238834)
- the compound promotes the reaction [RORA protein binds to GTF2IRD2B gene] (PMID 28238834)
- the compound promotes the reaction [RORA protein binds to GTF3A gene] (PMID 28238834)
- the compound promotes the reaction [RORA protein binds to GTF3C4 gene] (PMID 28238834)
- the compound promotes the reaction [RORA protein binds to GTPBP8 gene] (PMID 28238834)
- the compound promotes the reaction [RORA protein binds to GTSF1L gene] (PMID 28238834)
- the compound promotes the reaction [RORA protein binds to GUCA1B gene] (PMID 28238834)
- the compound promotes the reaction [RORA protein binds to GUCA1C gene] (PMID 28238834)
- the compound promotes the reaction [RORA protein binds to GUCA2B gene] (PMID 28238834)
- the compound promotes the reaction [RORA protein binds to GUCY1B1 gene] (PMID 28238834)
- the compound promotes the reaction [RORA protein binds to GUF1 gene] (PMID 28238834)
- the compound promotes the reaction [RORA protein binds to GVIN1 gene] (PMID 28238834)
- the compound promotes the reaction [RORA protein binds to GXYLT1 gene] (PMID 28238834)
- the compound promotes the reaction [RORA protein binds to GYG1 gene] (PMID 28238834)
- the compound promotes the reaction [RORA protein binds to GYG2 gene] (PMID 28238834)
- the compound promotes the reaction [RORA protein binds to GYPA gene] (PMID 28238834)
- the compound promotes the reaction [RORA protein binds to GYS2 gene] (PMID 28238834)
- the compound promotes the reaction [RORA protein binds to GZF1 gene] (PMID 28238834)
- the compound promotes the reaction [RORA protein binds to GZMK gene] (PMID 28238834)
- the compound promotes the reaction [RORA protein binds to H1-1 gene] (PMID 28238834)
- the compound promotes the reaction [RORA protein binds to H1-8 gene] (PMID 28238834)
- the compound promotes the reaction [RORA protein binds to H19 gene] (PMID 28238834)
- the compound promotes the reaction [RORA protein binds to H2AB1 gene] (PMID 28238834)
- the compound promotes the reaction [RORA protein binds to H2AC11 gene] (PMID 28238834)
- the compound promotes the reaction [RORA protein binds to H2AC12 gene] (PMID 28238834)
- the compound promotes the reaction [RORA protein binds to H2AC21 gene] (PMID 28238834)
- the compound promotes the reaction [RORA protein binds to H2AX gene] (PMID 28238834)
- the compound promotes the reaction [RORA protein binds to H2BC12 gene] (PMID 28238834)
- the compound promotes the reaction [RORA protein binds to H2BC12L gene] (PMID 28238834)
- the compound promotes the reaction [RORA protein binds to H2BC21 gene] (PMID 28238834)
- the compound promotes the reaction [RORA protein binds to H3-4 gene] (PMID 28238834)
- the compound promotes the reaction [RORA protein binds to H3C1 gene] (PMID 28238834)
- the compound promotes the reaction [RORA protein binds to H3C14 gene] (PMID 28238834)
- the compound promotes the reaction [RORA protein binds to H3C15 gene] (PMID 28238834)
- the compound promotes the reaction [RORA protein binds to H3F3A gene] (PMID 28238834)
- the compound promotes the reaction [RORA protein binds to H3F3B gene] (PMID 28238834)
- the compound promotes the reaction [RORA protein binds to H4C1 gene] (PMID 28238834)
- the compound promotes the reaction [RORA protein binds to H4C15 gene] (PMID 28238834)
- the compound promotes the reaction [RORA protein binds to H4C16 gene] (PMID 28238834)
- the compound promotes the reaction [RORA protein binds to H4C8 gene] (PMID 28238834)
- the compound promotes the reaction [RORA protein binds to HAAO gene] (PMID 28238834)
- the compound promotes the reaction [RORA protein binds to HABP2 gene] (PMID 28238834)
- the compound promotes the reaction [RORA protein binds to HACD4 gene] (PMID 28238834)
- the compound promotes the reaction [RORA protein binds to HACE1 gene] (PMID 28238834)
- the compound promotes the reaction [RORA protein binds to HADH gene] (PMID 28238834)
- the compound promotes the reaction [RORA protein binds to HAND2 gene] (PMID 28238834)
- the compound promotes the reaction [RORA protein binds to HAO2 gene] (PMID 28238834)
- the compound promotes the reaction [RORA protein binds to HAPLN1 gene] (PMID 28238834)
- the compound promotes the reaction [RORA protein binds to HAS1 gene] (PMID 28238834)
- the compound promotes the reaction [RORA protein binds to HAT1 gene] (PMID 28238834)
- the compound promotes the reaction [RORA protein binds to HAUS1 gene] (PMID 28238834)
- the compound promotes the reaction [RORA protein binds to HAUS8 gene] (PMID 28238834)
- the compound promotes the reaction [RORA protein binds to HAVCR1 gene] (PMID 28238834)
- the compound promotes the reaction [RORA protein binds to HAVCR2 gene] (PMID 28238834)
- the compound promotes the reaction [RORA protein binds to HBD gene] (PMID 28238834)
- the compound promotes the reaction [RORA protein binds to HBE1 gene] (PMID 28238834)
- the compound promotes the reaction [RORA protein binds to HBEGF gene] (PMID 28238834)
- the compound promotes the reaction [RORA protein binds to HBG1 gene] (PMID 28238834)
- the compound promotes the reaction [RORA protein binds to HBS1L gene] (PMID 28238834)
- the compound promotes the reaction [RORA protein binds to HCCS gene] (PMID 28238834)
- the compound promotes the reaction [RORA protein binds to HCFC1 gene] (PMID 28238834)
- the compound promotes the reaction [RORA protein binds to HCFC2 gene] (PMID 28238834)
- the compound promotes the reaction [RORA protein binds to HCN3 gene] (PMID 28238834)
- the compound promotes the reaction [RORA protein binds to HCRT gene] (PMID 28238834)
- the compound promotes the reaction [RORA protein binds to HCST gene] (PMID 28238834)
- the compound promotes the reaction [RORA protein binds to HDAC10 gene] (PMID 28238834)
- the compound promotes the reaction [RORA protein binds to HDAC11 gene] (PMID 28238834)
- the compound promotes the reaction [RORA protein binds to HDAC2 gene] (PMID 28238834)
- the compound promotes the reaction [RORA protein binds to HDAC6 gene] (PMID 28238834)
- the compound promotes the reaction [RORA protein binds to HDAC7A gene] (PMID 28238834)

Compound: CGP 52608 (MeSH C092451)
